TGF-beta receptor signaling
Bos taurus pathway, WikiPathways WP1048
This pathway was inferred from Homo sapiens pathway WP560 with a 98.0% conversion rate.
Classified as: transforming growth factor-beta superfamily mediated signaling pathway

The Transforming growth factor beta (TGFβ) signaling pathway is involved in many cellular processes in both the adult organism and the developing embryo including cell growth, cell differentiation, apoptosis, cellular homeostasis and other cellular functions. In spite of the wide range of cellular processes that the TGFβ signaling pathway regulates, the process is relatively simple. TGFβ superfamily ligands bind to a type II receptor, which recruits and phosphorylates a type I receptor. The type I receptor then phosphorylates receptor-regulated SMADs (R-SMADs) which can now bind the coSMAD SMAD4. R-SMAD/coSMAD complexes accumulate in the nucleus where they act as transcription factors and participate in the regulation of target gene expression. (source: WikiPedia).

How the pathway is wired:
- ITGB6 -| LTBP1
- LTBP1 -| TGFB1
- (TGFB1, INHBA) -> TGFBR2
- (TGFB1, INHBA) -> TGFBR1
- TGFBR1 binds TGFBR2 (inhibited by (FKBP1A (LOC526524), BAMBI))
- THBS1 -| LTBP1
- FST -| INHBA
- NOG -| BMP4
- (TGFBR1, TGFBR2) binds SMAD1 (promoted by ZFYVE9)
- (TGFBR1, TGFBR2) modifies (SMAD9, SMAD1, SMAD3, SMAD2, SMAD5) (inhibited by (LEFTY1, LEFTY2); PMID 20621048)
- bta-mir-302a (MIR302A) -> (LEFTY1, LEFTY2) (PMID 20621048)
- ENG binds TGFBR1
- ENG binds TGFBR3
- WNT1 -> CTNNB1
- CTNNB1 -> LEF1
- LIF -> JAK1
- JAK1 -> STAT3
- TNF -> MAPK9
- MAPK9 -> JUN
- JUN -> FOS
- IFNG -> STAT1
- STAT1 -> SMAD7
- TGFB1 -> SMAD2
- SMAD2 -> SMAD6
- SMAD2 -> SMAD7
- BMP4 -> SMAD1
- SMAD1 -> SMAD6
- SMAD1 -> SMAD7
- TNF -> NFKB1
- NFKB1 -> SMAD7
- EGF -> HRAS
- HRAS -> MAPK3
- HRAS -> (TGIF1, SKI, SKIL)
- TFE3 is linked to TFE3
- TFE3 -> SERPINE1

Also drawn, without a connecting line: SPP1; ZEB2; RUNX2; RUNX3; FOXH1; ZNF423; EP300; CREBBP

Members (55): TGFBR3, ZEB2, TGFB1, SMAD9, JAK1, MAPK9, SMAD1, RUNX2, TGIF1, SKI, SMAD4, BMP4, TNF, FST, LOC526524, SPP1, WNT1, TGFBR2, THBS1, LIF, NOG, LEF1, ENG, SMAD6, SKIL, ZNF423, MAPK3, RUNX3, TGFBR1, NFKB1, SMAD3, BAMBI, EP300, SERPINE1, INHBA, LTBP1, SMAD2, STAT3, MIR302A, ZFYVE9, IFNG, JUN, SMAD7, FOXH1, HRAS, CTNNB1, FOS, TFE3, EGF, STAT1, CREBBP, SMAD5, ITGB6, LEFTY1, LEFTY2

Diagram labels: Ligands; Accessory receptor; Repressors; Rsmads; Co-smads; Cofactors; Co-Smads; Cofactor; R-Smads
Notes on components:
- THBS1: there are 5 types of tsp
References:
- Ivey KN et al. (2010) MicroRNAs as regulators of differentiation and cell fate decisions. Cell Stem Cell. PMID 20621048
- Massague J et al. (2000) TGFbeta signaling in growth control, cancer, and heritable disorders. Cell. PMID 11057902
- Massague J (2000) How cells read TGF-beta signals. Nat Rev Mol Cell Biol. PMID 11252892